ICD-10 International Classification of Diseases (part 8 of 14)
KEGG BRITE hierarchy br08410

16. Certain conditions originating in the perinatal period (P00-P96)
    P01.2  Fetus and newborn affected by oligohydramnios
    P01.3  Fetus and newborn affected by polyhydramnios
    P01.4  Fetus and newborn affected by ectopic pregnancy
    P01.5  Fetus and newborn affected by multiple pregnancy
    P01.6  Fetus and newborn affected by maternal death
    P01.7  Fetus and newborn affected by malpresentation before labour
    P01.8  Fetus and newborn affected by other maternal complications of pregnancy
    P01.9  Fetus and newborn affected by maternal complication of pregnancy, unspecified
  P02  Fetus and newborn affected by complications of placenta, cord and membranes
    P02.0  Fetus and newborn affected by placenta praevia
    P02.1  Fetus and newborn affected by other forms of placental separation and haemorrhage
    P02.2  Fetus and newborn affected by other and unspecified morphological and functional abnormalities of placenta
    P02.3  Fetus and newborn affected by placental transfusion syndromes
    P02.4  Fetus and newborn affected by prolapsed cord
    P02.5  Fetus and newborn affected by other compression of umbilical cord
    P02.6  Fetus and newborn affected by other and unspecified conditions of umbilical cord
    P02.7  Fetus and newborn affected by chorioamnionitis
    P02.8  Fetus and newborn affected by other abnormalities of membranes
    P02.9  Fetus and newborn affected by abnormality of membranes, unspecified
  P03  Fetus and newborn affected by other complications of labour and delivery
    P03.0  Fetus and newborn affected by breech delivery and extraction
    P03.1  Fetus and newborn affected by other malpresentation, malposition and disproportion during labour and delivery
    P03.2  Fetus and newborn affected by forceps delivery
    P03.3  Fetus and newborn affected by delivery by vacuum extractor [ventouse]
    P03.4  Fetus and newborn affected by caesarean delivery
    P03.5  Fetus and newborn affected by precipitate delivery
    P03.6  Fetus and newborn affected by abnormal uterine contractions
    P03.8  Fetus and newborn affected by other specified complications of labour and delivery
    P03.9  Fetus and newborn affected by complication of labour and delivery, unspecified
  P04  Fetus and newborn affected by noxious influences transmitted via placenta or breast milk
    P04.0  Fetus and newborn affected by maternal anaesthesia and analgesia in pregnancy, labour and delivery
    P04.1  Fetus and newborn affected by other maternal medication
    P04.2  Fetus and newborn affected by maternal use of tobacco
    P04.3  Fetus and newborn affected by maternal use of alcohol
    P04.4  Fetus and newborn affected by maternal use of drugs of addiction
    P04.5  Fetus and newborn affected by maternal use of nutritional chemical substances
    P04.6  Fetus and newborn affected by maternal exposure to environmental chemical substances
    P04.8  Fetus and newborn affected by other maternal noxious influences
    P04.9  Fetus and newborn affected by maternal noxious influence, unspecified
P05-P08  Disorders related to length of gestation and fetal growth
  P05  Slow fetal growth and fetal malnutrition
    P05.0  Light for gestational age
    P05.1  Small for gestational age
    P05.2  Fetal malnutrition without mention of light or small for gestational age
    P05.9  Slow fetal growth, unspecified
  P07  Disorders related to short gestation and low birth weight, not elsewhere classified
    P07.0  Extremely low birth weight
    P07.1  Other low birth weight
    P07.2  Extreme immaturity
    P07.3  Other preterm infants
  P08  Disorders related to long gestation and high birth weight
    P08.0  Exceptionally large baby
    P08.1  Other heavy for gestational age infants
    P08.2  Post-term infant, not heavy for gestational age
P10-P15  Birth trauma
  P10  Intracranial laceration and haemorrhage due to birth injury
    P10.0  Subdural haemorrhage due to birth injury
    P10.1  Cerebral haemorrhage due to birth injury
    P10.2  Intraventricular haemorrhage due to birth injury
    P10.3  Subarachnoid haemorrhage due to birth injury
    P10.4  Tentorial tear due to birth injury
    P10.8  Other intracranial lacerations and haemorrhages due to birth injury
    P10.9  Unspecified intracranial laceration and haemorrhage due to birth injury
  P11  Other birth injuries to central nervous system
    P11.0  Cerebral oedema due to birth injury
    P11.1  Other specified brain damage due to birth injury
    P11.2  Unspecified brain damage due to birth injury
    P11.3  Birth injury to facial nerve
    P11.4  Birth injury to other cranial nerves
    P11.5  Birth injury to spine and spinal cord
    P11.9  Birth injury to central nervous system, unspecified
  P12  Birth injury to scalp
    P12.0  Cephalhaematoma due to birth injury
    P12.1  Chignon due to birth injury
    P12.2  Epicranial subaponeurotic haemorrhage due to birth injury
    P12.3  Bruising of scalp due to birth injury
    P12.4  Monitoring injury of scalp of newborn
    P12.8  Other birth injuries to scalp
    P12.9  Birth injury to scalp, unspecified
  P13  Birth injury to skeleton
    P13.0  Fracture of skull due to birth injury
    P13.1  Other birth injuries to skull
    P13.2  Birth injury to femur
    P13.3  Birth injury to other long bones
    P13.4  Fracture of clavicle due to birth injury
    P13.8  Birth injuries to other parts of skeleton
    P13.9  Birth injury to skeleton, unspecified
  P14  Birth injury to peripheral nervous system
    P14.0  Erb paralysis due to birth injury
    P14.1  Klumpke paralysis due to birth injury
    P14.2  Phrenic nerve paralysis due to birth injury
    P14.3  Other brachial plexus birth injuries
    P14.8  Birth injuries to other parts of peripheral nervous system
    P14.9  Birth injury to peripheral nervous system, unspecified
  P15  Other birth injuries
    P15.0  Birth injury to liver
    P15.1  Birth injury to spleen
    P15.2  Sternomastoid injury due to birth injury
    P15.3  Birth injury to eye
    P15.4  Birth injury to face
    P15.5  Birth injury to external genitalia
    P15.6  Subcutaneous fat necrosis due to birth injury
    P15.8  Other specified birth injuries
    P15.9  Birth injury, unspecified
P20-P29  Respiratory and cardiovascular disorders specific to the perinatal period
  P20  Intrauterine hypoxia
    P20.0  Intrauterine hypoxia first noted before onset of labour
    P20.1  Intrauterine hypoxia first noted during labour and delivery
    P20.9  Intrauterine hypoxia, unspecified
  P21  Birth asphyxia
    P21.0  Severe birth asphyxia
    P21.1  Mild and moderate birth asphyxia
    P21.9  Birth asphyxia, unspecified
  P22  Respiratory distress of newborn
    P22.0  Respiratory distress syndrome of newborn
    P22.1  Transient tachypnoea of newborn
    P22.8  Other respiratory distress of newborn
    P22.9  Respiratory distress of newborn, unspecified
  P23  Congenital pneumonia
    P23.0  Congenital pneumonia due to viral agent
    P23.1  Congenital pneumonia due to Chlamydia
    P23.2  Congenital pneumonia due to staphylococcus
    P23.3  Congenital pneumonia due to streptococcus, group B
    P23.4  Congenital pneumonia due to Escherichia coli
    P23.5  Congenital pneumonia due to Pseudomonas
    P23.6  Congenital pneumonia due to other bacterial agents
    P23.8  Congenital pneumonia due to other organisms
    P23.9  Congenital pneumonia, unspecified
  P24  Neonatal aspiration syndromes
    P24.0  Neonatal aspiration of meconium
    P24.1  Neonatal aspiration of amniotic fluid and mucus
    P24.2  Neonatal aspiration of blood
    P24.3  Neonatal aspiration of milk and regurgitated food
    P24.8  Other neonatal aspiration syndromes
    P24.9  Neonatal aspiration syndrome, unspecified
  P25  Interstitial emphysema and related conditions originating in the perinatal period
    P25.0  Interstitial emphysema originating in the perinatal period
    P25.1  Pneumothorax originating in the perinatal period
    P25.2  Pneumomediastinum originating in the perinatal period
    P25.3  Pneumopericardium originating in the perinatal period
    P25.8  Other conditions related to interstitial emphysema originating in the perinatal period
  P26  Pulmonary haemorrhage originating in the perinatal period
    P26.0  Tracheobronchial haemorrhage originating in the perinatal period
    P26.1  Massive pulmonary haemorrhage originating in the perinatal period
    P26.8  Other pulmonary haemorrhages originating in the perinatal period
    P26.9  Unspecified pulmonary haemorrhage originating in the perinatal period
  P27  Chronic respiratory disease originating in the perinatal period
    P27.0  Wilson-Mikity syndrome
    P27.1  Bronchopulmonary dysplasia originating in the perinatal period
    P27.8  Other chronic respiratory diseases originating in the perinatal period
    P27.9  Unspecified chronic respiratory disease originating in the perinatal period
  P28  Other respiratory conditions originating in the perinatal period
    P28.0  Primary atelectasis of newborn
    P28.1  Other and unspecified atelectasis of newborn
    P28.2  Cyanotic attacks of newborn
    P28.3  Primary sleep apnoea of newborn
    P28.4  Other apnoea of newborn
    P28.5  Respiratory failure of newborn
    P28.8  Other specified respiratory conditions of newborn
    P28.9  Respiratory condition of newborn, unspecified
  P29  Cardiovascular disorders originating in the perinatal period
    P29.0  Neonatal cardiac failure
    P29.1  Neonatal cardiac dysrhythmia
    P29.2  Neonatal hypertension
    P29.3  Persistent fetal circulation
    P29.4  Transient myocardial ischaemia of newborn
    P29.8  Other cardiovascular disorders originating in the perinatal period
    P29.9  Cardiovascular disorder originating in the perinatal period, unspecified
P35-P39  Infections specific to the perinatal period
  P35  Congenital viral diseases
    P35.0  Congenital rubella syndrome
    P35.1  Congenital cytomegalovirus infection
    P35.2  Congenital herpesviral [herpes simplex] infection
    P35.3  Congenital viral hepatitis
    P35.8  Other congenital viral diseases
    P35.9  Congenital viral disease, unspecified
  P36  Bacterial sepsis of newborn
    P36.0  Sepsis of newborn due to streptococcus, group B
    P36.1  Sepsis of newborn due to other and unspecified streptococci
    P36.2  Sepsis of newborn due to Staphylococcus aureus
    P36.3  Sepsis of newborn due to other and unspecified staphylococci
    P36.4  Sepsis of newborn due to Escherichia coli
    P36.5  Sepsis of newborn due to anaerobes
    P36.8  Other bacterial sepsis of newborn
    P36.9  Bacterial sepsis of newborn, unspecified
  P37  Other congenital infectious and parasitic diseases
    P37.0  Congenital tuberculosis
    P37.1  Congenital toxoplasmosis
    P37.2  Neonatal (disseminated) listeriosis
    P37.3  Congenital falciparum malaria
    P37.4  Other congenital malaria
    P37.5  Neonatal candidiasis
    P37.8  Other specified congenital infectious and parasitic diseases
    P37.9  Congenital infectious and parasitic disease, unspecified
  P38  Omphalitis of newborn with or without mild haemorrhage
  P39  Other infections specific to the perinatal period
    P39.0  Neonatal infective mastitis
    P39.1  Neonatal conjunctivitis and dacryocystitis
    P39.2  Intra-amniotic infection of fetus, not elsewhere classified
    P39.3  Neonatal urinary tract infection
    P39.4  Neonatal skin infection
    P39.8  Other specified infections specific to the perinatal period
    P39.9  Infection specific to the perinatal period, unspecified
P50-P61  Haemorrhagic and haematological disorders of fetus and newborn
  P50  Fetal blood loss
    P50.0  Fetal blood loss from vasa praevia
    P50.1  Fetal blood loss from ruptured cord
    P50.2  Fetal blood loss from placenta
    P50.3  Haemorrhage into co-twin
    P50.4  Haemorrhage into maternal circulation
    P50.5  Fetal blood loss from cut end of co-twin's cord
    P50.8  Other fetal blood loss
    P50.9  Fetal blood loss, unspecified
  P51  Umbilical haemorrhage of newborn
    P51.0  Massive umbilical haemorrhage of newborn
    P51.8  Other umbilical haemorrhages of newborn
    P51.9  Umbilical haemorrhage of newborn, unspecified
  P52  Intracranial nontraumatic haemorrhage of fetus and newborn
    P52.0  Intraventricular (nontraumatic) haemorrhage, grade 1, of fetus and newborn
    P52.1  Intraventricular (nontraumatic) haemorrhage, grade 2, of fetus and newborn
    P52.2  Intraventricular (nontraumatic) haemorrhage, grade 3, of fetus and newborn
    P52.3  Unspecified intraventricular (nontraumatic) haemorrhage of fetus and newborn
    P52.4  Intracerebral (nontraumatic) haemorrhage of fetus and newborn
    P52.5  Subarachnoid (nontraumatic) haemorrhage of fetus and newborn
    P52.6  Cerebellar (nontraumatic) and posterior fossa haemorrhage of fetus and newborn
    P52.8  Other intracranial (nontraumatic) haemorrhages of fetus and newborn
    P52.9  Intracranial (nontraumatic) haemorrhage of fetus and newborn, unspecified
  P53  Haemorrhagic disease of fetus and newborn
  P54  Other neonatal haemorrhages
    P54.0  Neonatal haematemesis
    P54.1  Neonatal melaena
    P54.2  Neonatal rectal haemorrhage
    P54.3  Other neonatal gastrointestinal haemorrhage
    P54.4  Neonatal adrenal haemorrhage
    P54.5  Neonatal cutaneous haemorrhage
    P54.6  Neonatal vaginal haemorrhage
    P54.8  Other specified neonatal haemorrhages
    P54.9  Neonatal haemorrhage, unspecified
  P55  Haemolytic disease of fetus and newborn
    P55.0  Rh isoimmunization of fetus and newborn
    P55.1  ABO isoimmunization of fetus and newborn
    P55.8  Other haemolytic diseases of fetus and newborn
    P55.9  Haemolytic disease of fetus and newborn, unspecified
  P56  Hydrops fetalis due to haemolytic disease
    P56.0  Hydrops fetalis due to isoimmunization
    P56.9  Hydrops fetalis due to other and unspecified haemolytic disease
  P57  Kernicterus
    P57.0  Kernicterus due to isoimmunization
    P57.8  Other specified kernicterus
    P57.9  Kernicterus, unspecified
  P58  Neonatal jaundice due to other excessive haemolysis
    P58.0  Neonatal jaundice due to bruising
    P58.1  Neonatal jaundice due to bleeding
    P58.2  Neonatal jaundice due to infection
    P58.3  Neonatal jaundice due to polycythaemia
    P58.4  Neonatal jaundice due to drugs or toxins transmitted from mother or given to newborn
    P58.5  Neonatal jaundice due to swallowed maternal blood
    P58.8  Neonatal jaundice due to other specified excessive haemolysis
    P58.9  Neonatal jaundice due to excessive haemolysis, unspecified
  P59  Neonatal jaundice from other and unspecified causes
    P59.0  Neonatal jaundice associated with preterm delivery
    P59.1  Inspissated bile syndrome
    P59.2  Neonatal jaundice from other and unspecified hepatocellular damage
    P59.3  Neonatal jaundice from breast milk inhibitor
    P59.8  Neonatal jaundice from other specified causes
    P59.9  Neonatal jaundice, unspecified
  P60  Disseminated intravascular coagulation of fetus and newborn
  P61  Other perinatal haematological disorders
    P61.0  Transient neonatal thrombocytopenia
    P61.1  Polycythaemia neonatorum
    P61.2  Anaemia of prematurity
    P61.3  Congenital anaemia from fetal blood loss
    P61.4  Other congenital anaemias, not elsewhere classified
    P61.5  Transient neonatal neutropenia
    P61.6  Other transient neonatal disorders of coagulation
    P61.8  Other specified perinatal haematological disorders
    P61.9  Perinatal haematological disorder, unspecified
P70-P74  Transitory endocrine and metabolic disorders specific to fetus and newborn
  P70  Transitory disorders of carbohydrate metabolism specific to fetus and newborn
    P70.0  Syndrome of infant of mother with gestational diabetes
    P70.1  Syndrome of infant of a diabetic mother
    P70.2  Neonatal diabetes mellitus
    P70.3  Iatrogenic neonatal hypoglycaemia
    P70.4  Other neonatal hypoglycaemia
    P70.8  Other transitory disorders of carbohydrate metabolism of fetus and newborn
    P70.9  Transitory disorder of carbohydrate metabolism of fetus and newborn, unspecified
  P71  Transitory neonatal disorders of calcium and magnesium metabolism
    P71.0  Cow milk hypocalcaemia in newborn
    P71.1  Other neonatal hypocalcaemia
    P71.2  Neonatal hypomagnesaemia
    P71.3  Neonatal tetany without calcium or magnesium deficiency
    P71.4  Transitory neonatal hypoparathyroidism
    P71.8  Other transitory neonatal disorders of calcium and magnesium metabolism
    P71.9  Transitory neonatal disorder of calcium and magnesium metabolism, unspecified
  P72  Other transitory neonatal endocrine disorders
    P72.0  Neonatal goitre, not elsewhere classified
    P72.1  Transitory neonatal hyperthyroidism
    P72.2  Other transitory neonatal disorders of thyroid function, not elsewhere classified
    P72.8  Other specified transitory neonatal endocrine disorders
    P72.9  Transitory neonatal endocrine disorder, unspecified
  P74  Other transitory neonatal electrolyte and metabolic disturbances
    P74.0  Late metabolic acidosis of newborn
    P74.1  Dehydration of newborn
    P74.2  Disturbances of sodium balance of newborn
    P74.3  Disturbances of potassium balance of newborn
    P74.4  Other transitory electrolyte disturbances of newborn
    P74.5  Transitory tyrosinaemia of newborn
    P74.8  Other transitory metabolic disturbances of newborn
    P74.9  Transitory metabolic disturbance of newborn, unspecified
P75-P78  Digestive system disorders of fetus and newborn
  P75  Meconium ileus in cystic fibrosis
  P76  Other intestinal obstruction of newborn
    P76.0  Meconium plug syndrome
    P76.1  Transitory ileus of newborn
    P76.2  Intestinal obstruction due to inspissated milk
    P76.8  Other specified intestinal obstruction of newborn
    P76.9  Intestinal obstruction of newborn, unspecified
  P77  Necrotizing enterocolitis of fetus and newborn
  P78  Other perinatal digestive system disorders
    P78.0  Perinatal intestinal perforation
    P78.1  Other neonatal peritonitis
    P78.2  Neonatal haematemesis and melaena due to swallowed maternal blood
    P78.3  Noninfective neonatal diarrhoea
    P78.8  Other specified perinatal digestive system disorders
    P78.9  Perinatal digestive system disorder, unspecified
P80-P83  Conditions involving the integument and temperature regulation of fetus and newborn
  P80  Hypothermia of newborn
    P80.0  Cold injury syndrome
    P80.8  Other hypothermia of newborn
    P80.9  Hypothermia of newborn, unspecified
  P81  Other disturbances of temperature regulation of newborn
    P81.0  Environmental hyperthermia of newborn
    P81.8  Other specified disturbances of temperature regulation of newborn
    P81.9  Disturbance of temperature regulation of newborn, unspecified
  P83  Other conditions of integument specific to fetus and newborn
    P83.0  Sclerema neonatorum
    P83.1  Neonatal erythema toxicum
    P83.2  Hydrops fetalis not due to haemolytic disease
    P83.3  Other and unspecified oedema specific to fetus and newborn
    P83.4  Breast engorgement of newborn
    P83.5  Congenital hydrocele
    P83.6  Umbilical polyp of newborn
    P83.8  Other specified conditions of integument specific to fetus and newborn
    P83.9  Condition of integument specific to fetus and newborn, unspecified
P90-P96  Other disorders originating in the perinatal period
  P90  Convulsions of newborn
  P91  Other disturbances of cerebral status of newborn
    P91.0  Neonatal cerebral ischaemia
    P91.1  Acquired periventricular cysts of newborn
    P91.2  Neonatal cerebral leukomalacia
    P91.3  Neonatal cerebral irritability
    P91.4  Neonatal cerebral depression
    P91.5  Neonatal coma
    P91.6  Hypoxic ischaemic encephalopathy of newborn
    P91.8  Other specified disturbances of cerebral status of newborn
    P91.9  Disturbance of cerebral status of newborn, unspecified
  P92  Feeding problems of newborn
    P92.0  Vomiting in newborn
    P92.1  Regurgitation and rumination in newborn
    P92.2  Slow feeding of newborn
    P92.3  Underfeeding of newborn
    P92.4  Overfeeding of newborn
    P92.5  Neonatal difficulty in feeding at breast
    P92.8  Other feeding problems of newborn
    P92.9  Feeding problem of newborn, unspecified
  P93  Reactions and intoxications due to drugs administered to fetus and newborn
  P94  Disorders of muscle tone of newborn
    P94.0  Transient neonatal myasthenia gravis
    P94.1  Congenital hypertonia
    P94.2  Congenital hypotonia
    P94.8  Other disorders of muscle tone of newborn
    P94.9  Disorder of muscle tone of newborn, unspecified
  P95  Fetal death of unspecified cause
  P96  Other conditions originating in the perinatal period
    P96.0  Congenital renal failure
    P96.1  Neonatal withdrawal symptoms from maternal use of drugs of addiction
    P96.2  Withdrawal symptoms from therapeutic use of drugs in newborn
    P96.3  Wide cranial sutures of newborn
    P96.4  Termination of pregnancy, affecting fetus and newborn
    P96.5  Complications of intrauterine procedures, not elsewhere classified
    P96.8  Other specified conditions originating in the perinatal period
    P96.9  Condition originating in the perinatal period, unspecified

17. Congenital malformations, deformations and chromosomal abnormalities (Q00-Q99)
Q00-Q07  Congenital malformations of the nervous system
  Q00  Anencephaly and similar malformations
    Q00.0  Anencephaly
    Q00.1  Craniorachischisis
    Q00.2  Iniencephaly
  Q01  Encephalocele
    Q01.0  Frontal encephalocele
    Q01.1  Nasofrontal encephalocele
    Q01.2  Occipital encephalocele
    Q01.8  Encephalocele of other sites
    Q01.9  Encephalocele, unspecified
  Q02  Microcephaly
  Q03  Congenital hydrocephalus
    Q03.0  Malformations of aqueduct of Sylvius
    Q03.1  Atresia of foramina of Magendie and Luschka
    Q03.8  Other congenital hydrocephalus
    Q03.9  Congenital hydrocephalus, unspecified
  Q04  Other congenital malformations of brain
    Q04.0  Congenital malformations of corpus callosum
    Q04.1  Arhinencephaly
    Q04.2  Holoprosencephaly
    Q04.3  Other reduction deformities of brain
    Q04.4  Septo-optic dysplasia
    Q04.5  Megalencephaly
    Q04.6  Congenital cerebral cysts
    Q04.8  Other specified congenital malformations of brain
    Q04.9  Congenital malformation of brain, unspecified
  Q05  Spina bifida
    Q05.0  Cervical spina bifida with hydrocephalus
    Q05.1  Thoracic spina bifida with hydrocephalus
    Q05.2  Lumbar spina bifida with hydrocephalus
    Q05.3  Sacral spina bifida with hydrocephalus
    Q05.4  Unspecified spina bifida with hydrocephalus
    Q05.5  Cervical spina bifida without hydrocephalus
    Q05.6  Thoracic spina bifida without hydrocephalus
    Q05.7  Lumbar spina bifida without hydrocephalus
    Q05.8  Sacral spina bifida without hydrocephalus
    Q05.9  Spina bifida, unspecified
  Q06  Other congenital malformations of spinal cord
    Q06.0  Amyelia
    Q06.1  Hypoplasia and dysplasia of spinal cord
    Q06.2  Diastematomyelia
    Q06.3  Other congenital cauda equina malformations
    Q06.4  Hydromyelia
    Q06.8  Other specified congenital malformations of spinal cord
    Q06.9  Congenital malformation of spinal cord, unspecified
  Q07  Other congenital malformations of nervous system
    Q07.0  Arnold-Chiari syndrome
    Q07.8  Other specified congenital malformations of nervous system
    Q07.9  Congenital malformation of nervous system, unspecified
Q10-Q18  Congenital malformations of eye, ear, face and neck
  Q10  Congenital malformations of eyelid, lacrimal apparatus and orbit
    Q10.0  Congenital ptosis
    Q10.1  Congenital ectropion
    Q10.2  Congenital entropion
    Q10.3  Other congenital malformations of eyelid
    Q10.4  Absence and agenesis of lacrimal apparatus
    Q10.5  Congenital stenosis and stricture of lacrimal duct
    Q10.6  Other congenital malformations of lacrimal apparatus
    Q10.7  Congenital malformation of orbit
  Q11  Anophthalmos, microphthalmos and macrophthalmos
    Q11.0  Cystic eyeball
    Q11.1  Other anophthalmos
    Q11.2  Microphthalmos
    Q11.3  Macrophthalmos
  Q12  Congenital lens malformations
    Q12.0  Congenital cataract
    Q12.1  Congenital displaced lens
    Q12.2  Coloboma of lens
    Q12.3  Congenital aphakia
    Q12.4  Spherophakia
    Q12.8  Other congenital lens malformations
    Q12.9  Congenital lens malformation, unspecified
  Q13  Congenital malformations of anterior segment of eye
    Q13.0  Coloboma of iris
    Q13.1  Absence of iris
    Q13.2  Other congenital malformations of iris
    Q13.3  Congenital corneal opacity
    Q13.4  Other congenital corneal malformations
    Q13.5  Blue sclera
    Q13.8  Other congenital malformations of anterior segment of eye
    Q13.9  Congenital malformation of anterior segment of eye, unspecified
  Q14  Congenital malformations of posterior segment of eye
    Q14.0  Congenital malformation of vitreous humour
    Q14.1  Congenital malformation of retina
    Q14.2  Congenital malformation of optic disc
    Q14.3  Congenital malformation of choroid
    Q14.8  Other congenital malformations of posterior segment of eye
    Q14.9  Congenital malformation of posterior segment of eye, unspecified
  Q15  Other congenital malformations of eye
    Q15.0  Congenital glaucoma
    Q15.8  Other specified congenital malformations of eye
    Q15.9  Congenital malformation of eye, unspecified
  Q16  Congenital malformations of ear causing impairment of hearing
    Q16.0  Congenital absence of (ear) auricle
    Q16.1  Congenital absence, atresia and stricture of auditory canal (external)
    Q16.2  Absence of eustachian tube
    Q16.3  Congenital malformation of ear ossicles
    Q16.4  Other congenital malformations of middle ear
    Q16.5  Congenital malformation of inner ear
    Q16.9  Congenital malformation of ear causing impairment of hearing, unspecified
  Q17  Other congenital malformations of ear
    Q17.0  Accessory auricle
    Q17.1  Macrotia
    Q17.2  Microtia
    Q17.3  Other misshapen ear
    Q17.4  Misplaced ear
    Q17.5  Prominent ear
    Q17.8  Other specified congenital malformations of ear
    Q17.9  Congenital malformation of ear, unspecified
  Q18  Other congenital malformations of face and neck
    Q18.0  Sinus, fistula and cyst of branchial cleft
    Q18.1  Preauricular sinus and cyst
    Q18.2  Other branchial cleft malformations
    Q18.3  Webbing of neck
    Q18.4  Macrostomia
    Q18.5  Microstomia
    Q18.6  Macrocheilia
    Q18.7  Microcheilia
    Q18.8  Other specified congenital malformations of face and neck
    Q18.9  Congenital malformation of face and neck, unspecified
Q20-Q28  Congenital malformations of the circulatory system
  Q20  Congenital malformations of cardiac chambers and connections
    Q20.0  Common arterial trunk
    Q20.1  Double outlet right ventricle
    Q20.2  Double outlet left ventricle
    Q20.3  Discordant ventriculoarterial connection
    Q20.4  Double inlet ventricle
    Q20.5  Discordant atrioventricular connection
    Q20.6  Isomerism of atrial appendages
    Q20.8  Other congenital malformations of cardiac chambers and connections
    Q20.9  Congenital malformation of cardiac chambers and connections, unspecified
  Q21  Congenital malformations of cardiac septa
    Q21.0  Ventricular septal defect
    Q21.1  Atrial septal defect
    Q21.2  Atrioventricular septal defect
    Q21.3  Tetralogy of Fallot
    Q21.4  Aortopulmonary septal defect
    Q21.8  Other congenital malformations of cardiac septa
    Q21.9  Congenital malformation of cardiac septum, unspecified
  Q22  Congenital malformations of pulmonary and tricuspid valves
    Q22.0  Pulmonary valve atresia
    Q22.1  Congenital pulmonary valve stenosis
    Q22.2  Congenital pulmonary valve insufficiency
    Q22.3  Other congenital malformations of pulmonary valve
    Q22.4  Congenital tricuspid stenosis
    Q22.5  Ebstein anomaly
    Q22.6  Hypoplastic right heart syndrome
    Q22.8  Other congenital malformations of tricuspid valve
    Q22.9  Congenital malformation of tricuspid valve, unspecified
  Q23  Congenital malformations of aortic and mitral valves
    Q23.0  Congenital stenosis of aortic valve
    Q23.1  Congenital insufficiency of aortic valve
    Q23.2  Congenital mitral stenosis
    Q23.3  Congenital mitral insufficiency
    Q23.4  Hypoplastic left heart syndrome
    Q23.8  Other congenital malformations of aortic and mitral valves
    Q23.9  Congenital malformation of aortic and mitral valves, unspecified
  Q24  Other congenital malformations of heart
    Q24.0  Dextrocardia
    Q24.1  Laevocardia
    Q24.2  Cor triatriatum
    Q24.3  Pulmonary infundibular stenosis
    Q24.4  Congenital subaortic stenosis
    Q24.5  Malformation of coronary vessels
    Q24.6  Congenital heart block
    Q24.8  Other specified congenital malformations of heart
    Q24.9  Congenital malformation of heart, unspecified
  Q25  Congenital malformations of great arteries
    Q25.0  Patent ductus arteriosus
    Q25.1  Coarctation of aorta
    Q25.2  Atresia of aorta
    Q25.3  Stenosis of aorta
    Q25.4  Other congenital malformations of aorta
    Q25.5  Atresia of pulmonary artery
    Q25.6  Stenosis of pulmonary artery
    Q25.7  Other congenital malformations of pulmonary artery
    Q25.8  Other congenital malformations of great arteries
    Q25.9  Congenital malformation of great arteries, unspecified
  Q26  Congenital malformations of great veins
    Q26.0  Congenital stenosis of vena cava
    Q26.1  Persistent left superior vena cava
    Q26.2  Total anomalous pulmonary venous connection
    Q26.3  Partial anomalous pulmonary venous connection
    Q26.4  Anomalous pulmonary venous connection, unspecified
    Q26.5  Anomalous portal venous connection
    Q26.6  Portal vein-hepatic artery fistula
    Q26.8  Other congenital malformations of great veins
    Q26.9  Congenital malformation of great vein, unspecified
  Q27  Other congenital malformations of peripheral vascular system
    Q27.0  Congenital absence and hypoplasia of umbilical artery
    Q27.1  Congenital renal artery stenosis
    Q27.2  Other congenital malformations of renal artery
    Q27.3  Peripheral arteriovenous malformation
    Q27.4  Congenital phlebectasia
    Q27.8  Other specified congenital malformations of peripheral vascular system
    Q27.9  Congenital malformation of peripheral vascular system, unspecified
  Q28  Other congenital malformations of circulatory system
    Q28.0  Arteriovenous malformation of precerebral vessels
    Q28.1  Other malformations of precerebral vessels
    Q28.2  Arteriovenous malformation of cerebral vessels
    Q28.3  Other malformations of cerebral vessels
    Q28.8  Other specified congenital malformations of circulatory system
    Q28.9  Congenital malformation of circulatory system, unspecified
Q30-Q34  Congenital malformations of the respiratory system
  Q30  Congenital malformations of nose
    Q30.0  Choanal atresia
    Q30.1  Agenesis and underdevelopment of nose
    Q30.2  Fissured, notched and cleft nose
    Q30.3  Congenital perforated nasal septum
    Q30.8  Other congenital malformations of nose
    Q30.9  Congenital malformation of nose, unspecified
  Q31  Congenital malformations of larynx
    Q31.0  Web of larynx
    Q31.1  Congenital subglottic stenosis
    Q31.2  Laryngeal hypoplasia
    Q31.3  Laryngocele
    Q31.5  Congenital laryngomalacia
    Q31.8  Other congenital malformations of larynx
    Q31.9  Congenital malformation of larynx, unspecified
  Q32  Congenital malformations of trachea and bronchus
    Q32.0  Congenital tracheomalacia
    Q32.1  Other congenital malformations of trachea
    Q32.2  Congenital bronchomalacia
    Q32.3  Congenital stenosis of bronchus
    Q32.4  Other congenital malformations of bronchus
  Q33  Congenital malformations of lung
    Q33.0  Congenital cystic lung
    Q33.1  Accessory lobe of lung
    Q33.2  Sequestration of lung
    Q33.3  Agenesis of lung
    Q33.4  Congenital bronchiectasis
    Q33.5  Ectopic tissue in lung
    Q33.6  Hypoplasia and dysplasia of lung
    Q33.8  Other congenital malformations of lung
    Q33.9  Congenital malformation of lung, unspecified
  Q34  Other congenital malformations of respiratory system
    Q34.0  Anomaly of pleura
    Q34.1  Congenital cyst of mediastinum
    Q34.8  Other specified congenital malformations of respiratory system
    Q34.9  Congenital malformation of respiratory system, unspecified
Q35-Q37  Cleft lip and cleft palate
  Q35  Cleft palate
    Q35.1  Cleft hard palate
    Q35.3  Cleft soft palate
    Q35.5  Cleft hard palate with cleft soft palate
    Q35.7  Cleft uvula
    Q35.9  Cleft palate, unspecified
  Q36  Cleft lip
    Q36.0  Cleft lip, bilateral
    Q36.1  Cleft lip, median
    Q36.9  Cleft lip, unilateral
  Q37  Cleft palate with cleft lip
    Q37.0  Cleft hard palate with bilateral cleft lip
    Q37.1  Cleft hard palate with unilateral cleft lip
    Q37.2  Cleft soft palate with bilateral cleft lip
    Q37.3  Cleft soft palate with unilateral cleft lip
    Q37.4  Cleft hard and soft palate with bilateral cleft lip
    Q37.5  Cleft hard and soft palate with unilateral cleft lip
    Q37.8  Unspecified cleft palate with bilateral cleft lip
    Q37.9  Unspecified cleft palate with unilateral cleft lip
Q38-Q45  Other congenital malformations of the digestive system
  Q38  Other congenital malformations of tongue, mouth and pharynx
    Q38.0  Congenital malformations of lips, not elsewhere classified
    Q38.1  Ankyloglossia
    Q38.2  Macroglossia
    Q38.3  Other congenital malformations of tongue
    Q38.4  Congenital malformations of salivary glands and ducts
    Q38.5  Congenital malformations of palate, not elsewhere classified
    Q38.6  Other congenital malformations of mouth
    Q38.7  Pharyngeal pouch
    Q38.8  Other congenital malformations of pharynx
  Q39  Congenital malformations of oesophagus
    Q39.0  Atresia of oesophagus without fistula
    Q39.1  Atresia of oesophagus with tracheo-oesophageal fistula
    Q39.2  Congenital tracheo-oesophageal fistula without atresia
    Q39.3  Congenital stenosis and stricture of oesophagus
    Q39.4  Oesophageal web
    Q39.5  Congenital dilatation of oesophagus
    Q39.6  Diverticulum of oesophagus
    Q39.8  Other congenital malformations of oesophagus
    Q39.9  Congenital malformation of oesophagus, unspecified
  Q40  Other congenital malformations of upper alimentary tract
    Q40.0  Congenital hypertrophic pyloric stenosis
    Q40.1  Congenital hiatus hernia
    Q40.2  Other specified congenital malformations of stomach
    Q40.3  Congenital malformation of stomach, unspecified
    Q40.8  Other specified congenital malformations of upper alimentary tract
    Q40.9  Congenital malformation of upper alimentary tract, unspecified
  Q41  Congenital absence, atresia and stenosis of small intestine
    Q41.0  Congenital absence, atresia and stenosis of duodenum
    Q41.1  Congenital absence, atresia and stenosis of jejunum
    Q41.2  Congenital absence, atresia and stenosis of ileum
    Q41.8  Congenital absence, atresia and stenosis of other specified parts of small intestine
    Q41.9  Congenital absence, atresia and stenosis of small intestine, part unspecified
  Q42  Congenital absence, atresia and stenosis of large intestine
    Q42.0  Congenital absence, atresia and stenosis of rectum with fistula
    Q42.1  Congenital absence, atresia and stenosis of rectum without fistula
    Q42.2  Congenital absence, atresia and stenosis of anus with fistula
    Q42.3  Congenital absence, atresia and stenosis of anus without fistula
    Q42.8  Congenital absence, atresia and stenosis of other parts of large intestine
    Q42.9  Congenital absence, atresia and stenosis of large intestine, part unspecified
  Q43  Other congenital malformations of intestine
    Q43.0  Meckel diverticulum
    Q43.1  Hirschsprung disease
    Q43.2  Other congenital functional disorders of colon
    Q43.3  Congenital malformations of intestinal fixation
    Q43.4  Duplication of intestine
    Q43.5  Ectopic anus
    Q43.6  Congenital fistula of rectum and anus
    Q43.7  Persistent cloaca
    Q43.8  Other specified congenital malformations of intestine
    Q43.9  Congenital malformation of intestine, unspecified
  Q44  Congenital malformations of gallbladder, bile ducts and liver
    Q44.0  Agenesis, aplasia and hypoplasia of gallbladder
    Q44.1  Other congenital malformations of gallbladder
    Q44.2  Atresia of bile ducts
    Q44.3  Congenital stenosis and stricture of bile ducts
    Q44.4  Choledochal cyst
    Q44.5  Other congenital malformations of bile ducts
    Q44.6  Cystic disease of liver
    Q44.7  Other congenital malformations of liver
  Q45  Other congenital malformations of digestive system
    Q45.0  Agenesis, aplasia and hypoplasia of pancreas
    Q45.1  Annular pancreas
    Q45.2  Congenital pancreatic cyst
    Q45.3  Other congenital malformations of pancreas and pancreatic duct
    Q45.8  Other specified congenital malformations of digestive system
    Q45.9  Congenital malformation of digestive system, unspecified
Q50-Q56  Congenital malformations of genital organs
  Q50  Congenital malformations of ovaries, fallopian tubes and broad ligaments
    Q50.0  Congenital absence of ovary
    Q50.1  Developmental ovarian cyst
    Q50.2  Congenital torsion of ovary
    Q50.3  Other congenital malformations of ovary
    Q50.4  Embryonic cyst of fallopian tube
    Q50.5  Embryonic cyst of broad ligament
    Q50.6  Other congenital malformations of fallopian tube and broad ligament
  Q51  Congenital malformations of uterus and cervix
    Q51.0  Agenesis and aplasia of uterus
    Q51.1  Doubling of uterus with doubling of cervix and vagina
    Q51.2  Other doubling of uterus
    Q51.3  Bicornate uterus
    Q51.4  Unicornate uterus
    Q51.5  Agenesis and aplasia of cervix
    Q51.6  Embryonic cyst of cervix
    Q51.7  Congenital fistulae between uterus and digestive and urinary tracts
    Q51.8  Other congenital malformations of uterus and cervix
    Q51.9  Congenital malformation of uterus and cervix, unspecified
  Q52  Other congenital malformations of female genitalia
    Q52.0  Congenital absence of vagina
    Q52.1  Doubling of vagina
    Q52.2  Congenital rectovaginal fistula
    Q52.3  Imperforate hymen
    Q52.4  Other congenital malformations of vagina
    Q52.5  Fusion of labia
    Q52.6  Congenital malformation of clitoris
    Q52.7  Other congenital malformations of vulva
    Q52.8  Other specified congenital malformations of female genitalia
    Q52.9  Congenital malformation of female genitalia, unspecified
  Q53  Undescended testicle
    Q53.0  Ectopic testis
    Q53.1  Undescended testicle, unilateral
    Q53.2  Undescended testicle, bilateral
    Q53.9  Undescended testicle, unspecified
  Q54  Hypospadias
    Q54.0  Hypospadias, balanic
    Q54.1  Hypospadias, penile
    Q54.2  Hypospadias, penoscrotal
    Q54.3  Hypospadias, perineal
    Q54.4  Congenital chordee
    Q54.8  Other hypospadias
    Q54.9  Hypospadias, unspecified
  Q55  Other congenital malformations of male genital organs
    Q55.0  Absence and aplasia of testis
    Q55.1  Hypoplasia of testis and scrotum
    Q55.2  Other congenital malformations of testis and scrotum
    Q55.3  Atresia of vas deferens
    Q55.4  Other congenital malformations of vas deferens, epididymis, seminal vesicles and prostate
    Q55.5  Congenital absence and aplasia of penis
    Q55.6  Other congenital malformations of penis
    Q55.8  Other specified congenital malformations of male genital organs
    Q55.9  Congenital malformation of male genital organ, unspecified
  Q56  Indeterminate sex and pseudohermaphroditism
    Q56.0  Hermaphroditism, not elsewhere classified
    Q56.1  Male pseudohermaphroditism, not elsewhere classified
    Q56.2  Female pseudohermaphroditism, not elsewhere classified
    Q56.3  Pseudohermaphroditism, unspecified
    Q56.4  Indeterminate sex, unspecified
Q60-Q64  Congenital malformations of the urinary system
  Q60  Renal agenesis and other reduction defects of kidney
    Q60.0  Renal agenesis, unilateral
    Q60.1  Renal agenesis, bilateral
    Q60.2  Renal agenesis, unspecified
    Q60.3  Renal hypoplasia, unilateral
    Q60.4  Renal hypoplasia, bilateral
    Q60.5  Renal hypoplasia, unspecified
    Q60.6  Potter syndrome
  Q61  Cystic kidney disease
    Q61.0  Congenital single renal cyst
    Q61.1  Polycystic kidney, autosomal recessive
    Q61.2  Polycystic kidney, autosomal dominant
    Q61.3  Polycystic kidney, unspecified
    Q61.4  Renal dysplasia
    Q61.5  Medullary cystic kidney
    Q61.8  Other cystic kidney diseases
    Q61.9  Cystic kidney disease, unspecified
  Q62  Congenital obstructive defects of renal pelvis and congenital malformations of ureter
    Q62.0  Congenital hydronephrosis
    Q62.1  Atresia and stenosis of ureter
    Q62.2  Congenital megaloureter
    Q62.3  Other obstructive defects of renal pelvis and ureter
    Q62.4  Agenesis of ureter
    Q62.5  Duplication of ureter
    Q62.6  Malposition of ureter
    Q62.7  Congenital vesico-uretero-renal reflux
    Q62.8  Other congenital malformations of ureter
  Q63  Other congenital malformations of kidney
    Q63.0  Accessory kidney
    Q63.1  Lobulated, fused and horseshoe kidney
    Q63.2  Ectopic kidney
    Q63.3  Hyperplastic and giant kidney
    Q63.8  Other specified congenital malformations of kidney
    Q63.9  Congenital malformation of kidney, unspecified
  Q64  Other congenital malformations of urinary system
    Q64.0  Epispadias
    Q64.1  Exstrophy of urinary bladder
    Q64.2  Congenital posterior urethral valves
    Q64.3  Other atresia and stenosis of urethra and bladder neck
    Q64.4  Malformation of urachus
    Q64.5  Congenital absence of bladder and urethra
    Q64.6  Congenital diverticulum of bladder
    Q64.7  Other congenital malformations of bladder and urethra
    Q64.8  Other specified congenital malformations of urinary system
    Q64.9  Congenital malformation of urinary system, unspecified
Q65-Q79  Congenital malformations and deformations of the musculoskeletal system
  Q65  Congenital deformities of hip
    Q65.0  Congenital dislocation of hip, unilateral
    Q65.1  Congenital dislocation of hip, bilateral
    Q65.2  Congenital dislocation of hip, unspecified
    Q65.3  Congenital subluxation of hip, unilateral
    Q65.4  Congenital subluxation of hip, bilateral
    Q65.5  Congenital subluxation of hip, unspecified
    Q65.6  Unstable hip
    Q65.8  Other congenital deformities of hip
    Q65.9  Congenital deformity of hip, unspecified
  Q66  Congenital deformities of feet
    Q66.0  Talipes equinovarus
    Q66.1  Talipes calcaneovarus
    Q66.2  Metatarsus varus
    Q66.3  Other congenital varus deformities of feet
    Q66.4  Talipes calcaneovalgus
    Q66.5  Congenital pes planus
    Q66.6  Other congenital valgus deformities of feet
    Q66.7  Pes cavus
    Q66.8  Other congenital deformities of feet
    Q66.9  Congenital deformity of feet, unspecified
  Q67  Congenital musculoskeletal deformities of head, face, spine and chest
    Q67.0  Facial asymmetry
    Q67.1  Compression facies
    Q67.2  Dolichocephaly
    Q67.3  Plagiocephaly
    Q67.4  Other congenital deformities of skull, face and jaw
    Q67.5  Congenital deformity of spine
    Q67.6  Pectus excavatum
    Q67.7  Pectus carinatum
    Q67.8  Other congenital deformities of chest
  Q68  Other congenital musculoskeletal deformities
    Q68.0  Congenital deformity of sternocleidomastoid muscle
    Q68.1  Congenital deformity of hand
    Q68.2  Congenital deformity of knee
    Q68.3  Congenital bowing of femur
    Q68.4  Congenital bowing of tibia and fibula
    Q68.5  Congenital bowing of long bones of leg, unspecified
    Q68.8  Other specified congenital musculoskeletal deformities
  Q69  Polydactyly
    Q69.0  Accessory finger(s)
    Q69.1  Accessory thumb(s)
    Q69.2  Accessory toe(s)
    Q69.9  Polydactyly, unspecified
  Q70  Syndactyly
    Q70.0  Fused fingers
    Q70.1  Webbed fingers
    Q70.2  Fused toes
    Q70.3  Webbed toes
    Q70.4  Polysyndactyly
    Q70.9  Syndactyly, unspecified
  Q71  Reduction defects of upper limb
    Q71.0  Congenital complete absence of upper limb(s)
    Q71.1  Congenital absence of upper arm and forearm with hand present
    Q71.2  Congenital absence of both forearm and hand
    Q71.3  Congenital absence of hand and finger(s)
    Q71.4  Longitudinal reduction defect of radius
    Q71.5  Longitudinal reduction defect of ulna
    Q71.6  Lobster-claw hand
    Q71.8  Other reduction defects of upper limb(s)
    Q71.9  Reduction defect of upper limb, unspecified
  Q72  Reduction defects of lower limb
    Q72.0  Congenital complete absence of lower limb(s)
    Q72.1  Congenital absence of thigh and lower leg with foot present
    Q72.2  Congenital absence of both lower leg and foot
    Q72.3  Congenital absence of foot and toe(s)
    Q72.4  Longitudinal reduction defect of femur
    Q72.5  Longitudinal reduction defect of tibia
    Q72.6  Longitudinal reduction defect of fibula
    Q72.7  Split foot
    Q72.8  Other reduction defects of lower limb(s)
    Q72.9  Reduction defect of lower limb, unspecified
  Q73  Reduction defects of unspecified limb
    Q73.0  Congenital absence of unspecified limb(s)
    Q73.1  Phocomelia, unspecified limb(s)
    Q73.8  Other reduction defects of unspecified limb(s)
  Q74  Other congenital malformations of limb(s)
    Q74.0  Other congenital malformations of upper limb(s), including shoulder girdle
    Q74.1  Congenital malformation of knee
    Q74.2  Other congenital malformations of lower limb(s), including pelvic girdle
    Q74.3  Arthrogryposis multiplex congenita
    Q74.8  Other specified congenital malformations of limb(s)
    Q74.9  Unspecified congenital malformation of limb(s)
  Q75  Other congenital malformations of skull and face bones
    Q75.0  Craniosynostosis
    Q75.1  Craniofacial dysostosis
    Q75.2  Hypertelorism
    Q75.3  Macrocephaly
    Q75.4  Mandibulofacial dysostosis
    Q75.5  Oculomandibular dysostosis
    Q75.8  Other specified congenital malformations of skull and face bones
    Q75.9  Congenital malformation of skull and face bones, unspecified
  Q76  Congenital malformations of spine and bony thorax
    Q76.0  Spina bifida occulta
    Q76.1  Klippel-Feil syndrome
    Q76.2  Congenital spondylolisthesis
    Q76.3  Congenital scoliosis due to congenital bony malformation
    Q76.4  Other congenital malformations of spine, not associated with scoliosis
    Q76.5  Cervical rib
    Q76.6  Other congenital malformations of ribs
    Q76.7  Congenital malformation of sternum
    Q76.8  Other congenital malformations of bony thorax
    Q76.9  Congenital malformation of bony thorax, unspecified
  Q77  Osteochondrodysplasia with defects of growth of tubular bones and spine
    Q77.0  Achondrogenesis
    Q77.1  Thanatophoric short stature
    Q77.2  Short rib syndrome
    Q77.3  Chondrodysplasia punctata
    Q77.4  Achondroplasia
    Q77.5  Dystrophic dysplasia
    Q77.6  Chondroectodermal dysplasia
    Q77.7  Spondyloepiphyseal dysplasia
    Q77.8  Other osteochondrodysplasia with defects of growth of tubular bones and spine
    Q77.9  Osteochondrodysplasia with defects of growth of tubular bones and spine, unspecified
  Q78  Other osteochondrodysplasias
    Q78.0  Osteogenesis imperfecta
    Q78.1  Polyostotic fibrous dysplasia
    Q78.2  Osteopetrosis
    Q78.3  Progressive diaphyseal dysplasia
    Q78.4  Enchondromatosis
    Q78.5  Metaphyseal dysplasia
    Q78.6  Multiple congenital exostoses
    Q78.8  Other specified osteochondrodysplasias
    Q78.9  Osteochondrodysplasia, unspecified
  Q79  Congenital malformations of the musculoskeletal system, not elsewhere classified
    Q79.0  Congenital diaphragmatic hernia
    Q79.1  Other congenital malformations of diaphragm
    Q79.2  Exomphalos
    Q79.3  Gastroschisis
    Q79.4  Prune belly syndrome
    Q79.5  Other congenital malformations of abdominal wall
    Q79.6  Ehlers-Danlos syndrome
    Q79.8  Other congenital malformations of musculoskeletal system
    Q79.9  Congenital malformation of musculoskeletal system, unspecified
Q80-Q89  Other congenital malformations
  Q80  Congenital ichthyosis
    Q80.0  Ichthyosis vulgaris
    Q80.1  X-linked ichthyosis
    Q80.2  Lamellar ichthyosis
    Q80.3  Congenital bullous ichthyosiform erythroderma
    Q80.4  Harlequin fetus
    Q80.8  Other congenital ichthyosis
    Q80.9  Congenital ichthyosis, unspecified
  Q81  Epidermolysis bullosa
    Q81.0  Epidermolysis bullosa simplex
    Q81.1  Epidermolysis bullosa letalis
    Q81.2  Epidermolysis bullosa dystrophica
    Q81.8  Other epidermolysis bullosa
    Q81.9  Epidermolysis bullosa, unspecified
  Q82  Other congenital malformations of skin
    Q82.0  Hereditary lymphoedema
    Q82.1  Xeroderma pigmentosum
    Q82.2  Mastocytosis
    Q82.3  Incontinentia pigmenti
    Q82.4  Ectodermal dysplasia (anhidrotic)
    Q82.5  Congenital non-neoplastic naevus
    Q82.8  Other specified congenital malformations of skin
    Q82.9  Congenital malformation of skin, unspecified
  Q83  Congenital malformations of breast
    Q83.0  Congenital absence of breast with absent nipple
    Q83.1  Accessory breast
    Q83.2  Absent nipple
    Q83.3  Accessory nipple
    Q83.8  Other congenital malformations of breast
    Q83.9  Congenital malformation of breast, unspecified
  Q84  Other congenital malformations of integument
    Q84.0  Congenital alopecia
    Q84.1  Congenital morphological disturbances of hair, not elsewhere classified
    Q84.2  Other congenital malformations of hair
    Q84.3  Anonychia
    Q84.4  Congenital leukonychia
    Q84.5  Enlarged and hypertrophic nails
    Q84.6  Other congenital malformations of nails
    Q84.8  Other specified congenital malformations of integument
    Q84.9  Congenital malformation of integument, unspecified
  Q85  Phakomatoses, not elsewhere classified
    Q85.0  Neurofibromatosis (nonmalignant)
    Q85.1  Tuberous sclerosis
    Q85.8  Other phakomatoses, not elsewhere classified
    Q85.9  Phakomatosis, unspecified
  Q86  Congenital malformation syndromes due to known exogenous causes, not elsewhere classified
    Q86.0  Fetal alcohol syndrome (dysmorphic)
    Q86.1  Fetal hydantoin syndrome
    Q86.2  Dysmorphism due to warfarin
    Q86.8  Other congenital malformation syndromes due to known exogenous causes
  Q87  Other specified congenital malformation syndromes affecting multiple systems
    Q87.0  Congenital malformation syndromes predominantly affecting facial appearance
    Q87.1  Congenital malformation syndromes predominantly associated with short stature
    Q87.2  Congenital malformation syndromes predominantly involving limbs
    Q87.3  Congenital malformation syndromes involving early overgrowth
    Q87.4  Marfan syndrome
    Q87.5  Other congenital malformation syndromes with other skeletal changes
    Q87.8  Other specified congenital malformation syndromes, not elsewhere classified
  Q89  Other congenital malformations, not elsewhere classified
